ModelSEED biochemistry: compounds

2-methyladenosine 5'-phosphate residue (cpd40469): formula C11H13N5O6PR2, charge -1; SMILES *O[C@H]1[C@@H](O)[C@H](n2cnc3c(N)nc(C)nc32)O[C@@H]1COP(*)(=O)[O-]; ChEBI 74497
N(3)-methyluridine 5'-phosphate residue (cpd40470): formula C10H12N2O8PR2, charge -1; SMILES *O[C@H]1[C@@H](O)[C@H](n2ccc(=O)n(C)c2=O)O[C@@H]1COP(*)(=O)[O-]; ChEBI 74502
N(4)-methylcytidine 5'-phosphate residue (cpd40471): formula C10H13N3O7PR2, charge -1; SMILES *O[C@H]1[C@@H](O)[C@H](n2ccc(NC)nc2=O)O[C@@H]1COP(*)(=O)[O-]; ChEBI 74506
5-carboxymethylaminomethyluridine 5'-phosphate residue (cpd40472): formula C12H15N3O10PR2, charge -1; SMILES *O[C@H]1[C@@H](O)[C@H](n2cc(C[NH2+]CC(=O)[O-])c(=O)[nH]c2=O)O[C@@H]1COP(*)(=O)[O-]; ChEBI 74508
5-carboxymethylaminomethyl-2'-O-uridine 5'-phosphate residue (cpd40473): formula C13H17N3O10PR2, charge -1; SMILES *O[C@H]1[C@@H](OC)[C@H](n2cc(C[NH2+]CC(=O)[O-])c(=O)[nH]c2=O)O[C@@H]1COP(*)(=O)[O-]; ChEBI 74511
N(2)-dimethylguanosine 5'-phosphate residue (cpd40474): formula C12H15N5O7PR2, charge -1; SMILES *O[C@H]1[C@@H](O)[C@H](n2cnc3c(=O)[nH]c(N(C)C)nc32)O[C@@H]1COP(*)(=O)[O-]; ChEBI 74513
N-(15Z-tetracosenoyl)sphing-4-enine-1-phosphocholine (cpd40475): formula C47H93N2O6P, charge 0; SMILES CCCCCCCC/C=C\CCCCCCCCCCCCCC(=O)N[C@@H](COP(=O)([O-])OCC[N+](C)(C)C)[C@H](O)/C=C/CCCCCCCCCCCCC; InChIKey WKZHECFHXLTOLJ-QYKFWSDSSA-N; synonyms (2S,3R,4E)-3-hydroxy-2-[(15Z)-tetracos-15-enoylamino]octadec-4-en-1-yl 2-(trimethylazaniumyl)ethyl phosphate; C24:1 Sphingomyelin; N-(15Z-tetracosenoyl)-sphing-4-enine-1-phosphocholine; SM(d18:1/24:1(15Z)); ChEBI 74535; reaction: H2O + N-(15Z-tetracosenoyl)sphing-4-enine-1-phosphocholine => H+ + Phosphocholine + N-(15Z-tetracosenoyl)-sphing-4-enine (rxn52060)
8-methyladenosine 5'-phosphate residue (cpd40476): formula C11H13N5O6PR2, charge -1; SMILES *O[C@H]1[C@@H](O)[C@H](n2c(C)nc3c(N)ncnc32)O[C@@H]1COP(*)(=O)[O-]; ChEBI 74543
1-(9Z,12Z)-octadecadienoyl-2-(9Z)-octadecenoyl-sn-glycero-3-phosphate (cpd40478): formula C39H69O8P, charge -2; SMILES CCCCC/C=C\C/C=C\CCCCCCCC(=O)OC[C@H](COP(=O)([O-])[O-])OC(=O)CCCCCCC/C=C\CCCCCCCC; InChIKey FIJDZRJJPLMKEQ-VCAYUJMESA-L; synonyms (2R)-3-[(9Z,12Z)-octadeca-9,12-dienoyloxy]-2-[(9Z)-octadec-9-enoyloxy]propyl phosphate; 1-(9Z,12Z)-octadecadienoyl-2-(9Z)-octadecenoyl-sn-glycero-3-phosphate(2-); 1-C18:2(omega-6)-2-C18:1(omega-9)-phosphatidate; ChEBI 74548; reaction: Oleoyl-CoA + 1-(9Z,12Z)-octadecadienoyl-sn-glycero-3-phosphate <=> CoA + 1-(9Z,12Z)-octadecadienoyl-2-(9Z)-octadecenoyl-sn-glycero-3-phosphate (rxn50615)
1-(9Z,12Z,15Z)-octadecatrienoyl-sn-glycero-3-phosphate (cpd40479): formula C21H35O7P, charge -2; SMILES CC/C=C\C/C=C\C/C=C\CCCCCCCC(=O)OC[C@@H](O)COP(=O)([O-])[O-]; InChIKey DVNZKWQUAXJYGB-LVTNFWOSSA-L; synonyms (2R)-2-hydroxy-3-[(9Z,12Z,15Z)-octadeca-9,12,15-trienoyloxy]propyl phosphate; 1-(9Z,12Z,15Z)-octadecatrienoyl-sn-glycero-3-phosphate(2-); ChEBI 74549; reaction: Oleoyl-CoA + 1-(9Z,12Z,15Z)-octadecatrienoyl-sn-glycero-3-phosphate <=> CoA + 1-(9Z,12Z,15Z)-octadecatrienoyl-2-(9Z)-octadecenoyl-sn-glycero-3-phosphate (rxn50616)
1-(9Z,12Z,15Z)-octadecatrienoyl-2-(9Z)-octadecenoyl-sn-glycero-3-phosphate (cpd40480): formula C39H67O8P, charge -2; SMILES CC/C=C\C/C=C\C/C=C\CCCCCCCC(=O)OC[C@H](COP(=O)([O-])[O-])OC(=O)CCCCCCC/C=C\CCCCCCCC; InChIKey LXKCDRKFJMBKAN-DEXHSTLTSA-L; synonyms (2R)-3-[(9Z,12Z,15Z)-octadeca-9,12,15-trienoyloxy]-2-[(9Z)-octadec-9-enoyloxy]propyl phosphate; 1-(9Z,12Z,15Z)-octadecatrienoyl-2-(9Z)-octadecenoyl-sn-glycero-3-phosphate(2-); 1-C18:3(omega-3)-2-C18:1(omega-9)-phosphatidate; ChEBI 74550; reaction: Oleoyl-CoA + 1-(9Z,12Z,15Z)-octadecatrienoyl-sn-glycero-3-phosphate <=> CoA + 1-(9Z,12Z,15Z)-octadecatrienoyl-2-(9Z)-octadecenoyl-sn-glycero-3-phosphate (rxn50616)
1-(9Z-octadecenoyl)-2-octadecanoyl-sn-glycero-3-phosphate (cpd40481): formula C39H73O8P, charge -2; SMILES CCCCCCCC/C=C\CCCCCCCC(=O)OC[C@H](COP(=O)([O-])[O-])OC(=O)CCCCCCCCCCCCCCCCC; InChIKey XIERONXOJKEALF-PXYGFXEISA-L; synonyms (2R)-2-(octadecanoyloxy)-3-[(9Z)-octadec-9-enoyloxy]propyl phosphate; 1-(9Z)-octadecenoyl-2-octadecanoyl-sn-glycero-3-phosphate(2-); 1-C18:1(omega-9)-2-C18:0-phosphatidate; ChEBI 74552; reaction: strcoa + 1-Acyl-sn-glycerol 3-phosphate <=> CoA + 1-(9Z-octadecenoyl)-2-octadecanoyl-sn-glycero-3-phosphate (rxn50618)
1-heptadecanoyl-2-(9Z)-octadecenoyl-sn-glycero-3-phosphate (cpd40483): formula C38H71O8P, charge -2; SMILES CCCCCCCC/C=C\CCCCCCCC(=O)O[C@H](COC(=O)CCCCCCCCCCCCCCCC)COP(=O)([O-])[O-]; InChIKey NSSGSPXMZNTFGQ-QJEXQQAGSA-L; synonyms (2R)-3-(heptadecanoyloxy)-2-[(9Z)-octadec-9-enoyloxy]propyl phosphate; 1-C17:0-2-C18:1(omega-9)-phosphatidate; 1-heptadecanoyl-2-(9Z)-octadecenoyl-sn-glycero-3-phosphate(2-); ChEBI 74556; reaction: Oleoyl-CoA + 1-heptadecanoyl-sn-glycero-3-phosphate <=> CoA + 1-heptadecanoyl-2-(9Z)-octadecenoyl-sn-glycero-3-phosphate (rxn50619)
1-(9Z)-octadecenoyl-2-heptadecanoyl-sn-glycero-3-phosphate (cpd40484): formula C38H71O8P, charge -2; SMILES CCCCCCCC/C=C\CCCCCCCC(=O)OC[C@H](COP(=O)([O-])[O-])OC(=O)CCCCCCCCCCCCCCCC; InChIKey PWVGZLUPKLWHNU-QJEXQQAGSA-L; synonyms (2R)-2-(heptadecanoyloxy)-3-[(9Z)-octadec-9-enoyloxy]propyl phosphate; 1-(9Z)-octadecenoyl-2-heptadecanoyl-sn-glycero-3-phosphate(2-); 1-C18:1(omega-9)-2-C17:0-phosphatidate; ChEBI 74558; reaction: 1-Acyl-sn-glycerol 3-phosphate + heptadecanoyl-CoA <=> CoA + 1-(9Z)-octadecenoyl-2-heptadecanoyl-sn-glycero-3-phosphate (rxn50620)
1-(9Z)-octadecenoyl-2-pentadecanoyl-sn-glycero-3-phosphate (cpd40485): formula C36H67O8P, charge -2; SMILES CCCCCCCC/C=C\CCCCCCCC(=O)OC[C@H](COP(=O)([O-])[O-])OC(=O)CCCCCCCCCCCCCC; InChIKey CTDPEXWSWAIKJE-RZCWWDNZSA-L; synonyms (2R)-3-[(9Z)-octadec-9-enoyloxy]-2-(pentadecanoyloxy)propyl phosphate; 1-(9Z)-octadecenoyl-2-pentadecanoyl-sn-glycero-3-phosphate(2-); 1-C18:1(omega-9)-2-C15:0-phosphatidate; ChEBI 74578; reaction: 1-Acyl-sn-glycerol 3-phosphate + pentadecanoyl-CoA <=> CoA + 1-(9Z)-octadecenoyl-2-pentadecanoyl-sn-glycero-3-phosphate (rxn50624)
1-(9Z)-octadecenoyl-2-tetradecanoyl-sn-glycero-3-phosphate (cpd40486): formula C35H65O8P, charge -2; SMILES CCCCCCCC/C=C\CCCCCCCC(=O)OC[C@H](COP(=O)([O-])[O-])OC(=O)CCCCCCCCCCCCC; InChIKey SOEWBJRWWSGRKM-NTEJXHNLSA-L; synonyms (2R)-3-[(9Z)-octadec-9-enoyloxy]-2-(tetradecanoyloxy)propyl phosphate; 1-(9Z)-octadecenoyl-2-tetradecanoyl-sn-glycero-3-phosphate(2-); 1-C18:1(omega-9)-2-C14:0-phosphatidate; ChEBI 74579; reaction: 1-Acyl-sn-glycerol 3-phosphate + Myristoyl-CoA <=> CoA + 1-(9Z)-octadecenoyl-2-tetradecanoyl-sn-glycero-3-phosphate (rxn50623)
1-(6Z,9Z,12Z-octadecatrienoyl)-sn-glycero-3-phosphate (cpd40487): formula C21H35O7P, charge -2; SMILES CCCCC/C=C\C/C=C\C/C=C\CCCCC(=O)OC[C@@H](O)COP(=O)([O-])[O-]; InChIKey KWFUSJZUJLGPTO-ZJVPVJIZSA-L; synonyms (2R)-2-hydroxy-3-[(6Z,9Z,12Z)-octadeca-6,9,12-trienoyloxy]propyl phosphate; (6Z,9Z,12Z)-octadecatrienoyl-sn-glycero-3-phosphate(2-); ChEBI 74581; reaction: Oleoyl-CoA + 1-(6Z,9Z,12Z-octadecatrienoyl)-sn-glycero-3-phosphate <=> CoA + (6Z,9Z,12Z)-octadecatrienoyl-2-(9Z)-octadecenoyl-sn-glycero-3-phosphate (rxn50625)
(6Z,9Z,12Z)-octadecatrienoyl-2-(9Z)-octadecenoyl-sn-glycero-3-phosphate (cpd40488): formula C39H67O8P, charge -2; SMILES CCCCC/C=C\C/C=C\C/C=C\CCCCC(=O)OC[C@H](COP(=O)([O-])[O-])OC(=O)CCCCCCC/C=C\CCCCCCCC; InChIKey PMILXINPEBVJKS-FCFBPKLPSA-L; synonyms (2R)-3-[(6Z,9Z,12Z)-octadeca-6,9,12-trienoyloxy]-2-[(9Z)-octadec-9-enoyloxy]propyl phosphate; (6Z,9Z,12Z)-octadecatrienoyl-2-(9Z)-octadecenoyl-sn-glycero-3-phosphate(2-); 1-C18:3(omega-6)-2-C18:1(omega-9)-phosphatidate; ChEBI 74582; reaction: Oleoyl-CoA + 1-(6Z,9Z,12Z-octadecatrienoyl)-sn-glycero-3-phosphate <=> CoA + (6Z,9Z,12Z)-octadecatrienoyl-2-(9Z)-octadecenoyl-sn-glycero-3-phosphate (rxn50625)
1-eicosanoyl-sn-glycero-3-phosphate (cpd40489): formula C23H45O7P, charge -2; SMILES CCCCCCCCCCCCCCCCCCCC(=O)OC[C@@H](O)COP(=O)([O-])[O-]; InChIKey NWCZIQDBEQKZSD-JOCHJYFZSA-L; synonyms (2R)-2-hydroxy-3-(icosanoyloxy)propyl phosphate; 1-arachidoyl-sn-glycero-3-phosphate(2-); 1-eicosanoyl-sn-glycero-3-phosphate(2-); ChEBI 74583; reaction: Oleoyl-CoA + 1-eicosanoyl-sn-glycero-3-phosphate <=> CoA + 1-eicosanoyl-2-(9Z)-octadecenoyl-sn-glycero-3-phosphate (rxn50626)
1-eicosanoyl-2-(9Z)-octadecenoyl-sn-glycero-3-phosphate (cpd40490): formula C41H77O8P, charge -2; SMILES CCCCCCCC/C=C\CCCCCCCC(=O)O[C@H](COC(=O)CCCCCCCCCCCCCCCCCCC)COP(=O)([O-])[O-]; InChIKey CHEVROLFHYXCIJ-PIIKPTFNSA-L; synonyms (2R)-3-(icosanoyloxy)-2-[(9Z)-octadec-9-enoyloxy]propyl phosphate; 1-C20:0-2-C18:1(omega-9)-phosphatidate; 1-arachidoyl-2-oleoyl-sn-glycero-3-phosphate(2-); 1-eicosanoyl-2-(9Z)-octadecenoyl-sn-glycero-3-phosphate(2-); 1-icosanoyl-2-(9Z)-octadecenoyl-sn-glycero-3-phosphate(2-); ChEBI 74584; reaction: Oleoyl-CoA + 1-eicosanoyl-sn-glycero-3-phosphate <=> CoA + 1-eicosanoyl-2-(9Z)-octadecenoyl-sn-glycero-3-phosphate (rxn50626)
1-tetradecanoyl-2-(9Z)-octadecenoyl-sn-glycero-3-phosphate (cpd40491): formula C35H65O8P, charge -2; SMILES CCCCCCCC/C=C\CCCCCCCC(=O)O[C@H](COC(=O)CCCCCCCCCCCCC)COP(=O)([O-])[O-]; InChIKey IZDWXHIHOWRUTO-NTEJXHNLSA-L; synonyms (2R)-2-[(9Z)-octadec-9-enoyloxy]-3-(tetradecanoyloxy)propyl phosphate; 1-C14:0-2-C18:1(omega-9)-phosphatidate; 1-tetradecanoyl-2-(9Z)-octadecenoyl-sn-glycero-3-phosphate(2-); ChEBI 74586; reaction: Oleoyl-CoA + 1-tetradecanoyl-sn-glycerol 3-phosphate <=> CoA + 1-tetradecanoyl-2-(9Z)-octadecenoyl-sn-glycero-3-phosphate (rxn50627)
1-(9Z)-octadecenoyl-2-(5Z,8Z,11Z,14Z)-icosatetraenoyl-sn-glycero-3-phosphocholine (cpd40496): formula C46H82NO8P, charge 0; SMILES CCCCC/C=C\C/C=C\C/C=C\C/C=C\CCCC(=O)O[C@H](COC(=O)CCCCCCC/C=C\CCCCCCCC)COP(=O)([O-])OCC[N+](C)(C)C; InChIKey ZAYXPDDGEIJGGW-VSDNDEBUSA-N; synonyms (2R)-2-[(5Z,8Z,11Z,14Z)-icosa-5,8,11,14-tetraenoyloxy]-3-[(9Z)-octadec-9-enoyloxy]propyl 2-(trimethylazaniumyl)ethyl phosphate; 1-(9Z-octadecenoyl)-2-(5Z,8Z,11Z,14Z-eicosatetraenoyl)-sn-glycero-3-phosphocholine; 1-C18:1(omega-9)-2-C20:4(omega-6)-phosphatidylcholine; PC(18:1(9Z)/20:4(5Z,8Z,11Z,14Z)); PC(18:1/20:4); PC(18:1omega9/20:4omega6); phosphatidylcholine(18:1/20:4); phosphatidylcholine(18:1omega9/20:4omega6); ChEBI 74671; reaction: Arachidonyl-CoA + 1-Oleoylglycerophosphocholine <=> CoA + 1-(9Z)-octadecenoyl-2-(5Z,8Z,11Z,14Z)-icosatetraenoyl-sn-glycero-3-phosphocholine (rxn50645)
1-(9Z-hexadecenoyl)-sn-glycero-3-phosphate (cpd40497): formula C19H35O7P, charge -2; SMILES CCCCCC/C=C\CCCCCCCC(=O)OC[C@@H](O)COP(=O)([O-])[O-]; InChIKey GLGQZYWTNAOWHT-JTHGQSKGSA-L; synonyms (2R)-3-[(9Z)-hexadec-9-enoyloxy]-2-hydroxypropyl phosphate; 1-(9Z)-hexadecenoyl-sn-glycerol 3-phosphate(2-); ChEBI 74694; reaction: Glycerol-3-phosphate + 16:1-delta9-CoA <=> CoA + 1-(9Z-hexadecenoyl)-sn-glycero-3-phosphate (rxn51866)
1-(9Z-octadecenoyl)-2-(9Z-hexadecenoyl)-sn-glycero-3-phosphate (cpd40498): formula C37H67O8P, charge -2; SMILES CCCCCC/C=C\CCCCCCCC(=O)O[C@H](COC(=O)CCCCCCC/C=C\CCCCCCCC)COP(=O)([O-])[O-]; InChIKey ABDVMXLJKAKVKI-YFFVWHPVSA-L; synonyms (2R)-2-[(9Z)-hexadec-9-enoyloxy]-3-[(9Z)-octadec-9-enoyloxy]propyl phosphate; 1-oleoyl-2-palmitoleoyl-sn-glycero-3-phosphate(2-); PA(18:1(9Z)/16:1(9Z)); ChEBI 74697; reaction: 1-Acyl-sn-glycerol 3-phosphate + 16:1-delta9-CoA <=> CoA + 1-(9Z-octadecenoyl)-2-(9Z-hexadecenoyl)-sn-glycero-3-phosphate (rxn51120)
5-(2-methoxy-2-oxoethyl)uridine 5'-phosphate residue (cpd40499): formula C12H14N2O10PR2, charge -1; SMILES *O[C@H]1[C@@H](O)[C@H](n2cc(CC(=O)OC)c(=O)[nH]c2=O)O[C@@H]1COP(*)(=O)[O-]; ChEBI 74851
carboxymethyluridine 5'-phosphate residue (cpd40500): formula C11H11N2O10PR2, charge -2; SMILES *O[C@H]1[C@@H](O)[C@H](n2cc(CC(=O)[O-])c(=O)[nH]c2=O)O[C@@H]1COP(*)(=O)[O-]; synonyms 5-(carboxymethyl)uridine 5'-phosphate(2-) residue; ChEBI 74882
N(1)-methylpseudouridine 5'-phosphate residue (cpd40501): formula C10H12N2O8PR2, charge -1; SMILES *O[C@H]1[C@@H](O)[C@H](c2cn(C)c(=O)[nH]c2=O)O[C@@H]1COP(*)(=O)[O-]; ChEBI 74890